# hsa-miR-22-5p

Organism: Homo sapiens
Source: miRTarBase
Content: experimentally tested microRNA to target interactions; genes are those of the organism named

Repressed targets with strong evidence (5):
- TWIST2 (twist family bHLH transcription factor 2): Luciferase reporter assay, Western blotting, qRT-PCR (site GCAAUGGCUAAGAACAU); PMID 36111260
- YWHAZ (tyrosine 3-monooxygenase/tryptophan 5-monooxygenase activation protein zeta): Luciferase reporter assay, qRT-PCR, Western blot; PMID 27811373
- BSG (basigin (Ok blood group)): qRT-PCR, Western blot; PMID 26943814
- GSDMD (gasdermin D): Luciferase reporter assay; PMID 32307887
- PCDH15 (protocadherin related 15): Immunofluorescence, Luciferase reporter assay, qRT-PCR, Western blotting (site AAAGAGGAGCCACAAGAAGAACA); PMID 31891366

Weak evidence from CLASH, PMID 23622248 (6):
- MIEF1 (mitochondrial elongation factor 1)
- RPL10 (ribosomal protein L10)
- RAN (RAN, member RAS oncogene family)
- HNRNPA1 (heterogeneous nuclear ribonucleoprotein A1)
- BCLAF1 (BCL2 associated transcription factor 1)
- CFAP263 (cilia and flagella associated protein 263)

Weak evidence from HITS-CLIP, PMID 19536157 (13):
NCKAP1L, C1orf52, STYK1, PNMA3, VGLL4, YTHDC1, AP3B1, LMBR1, TNRC6C, SLC25A33, SYNRG, ADAMTS20, TNPO1

Weak evidence from HITS-CLIP, PMID 23313552 (3):
- RPS24 (ribosomal protein S24)
- SEC24A (SEC24 homolog A, COPII component)
- ZNF99 (zinc finger protein 99)

Weak evidence from HITS-CLIP, PMID 23706177 (2):
UBXN2A, CPA4

Weak evidence from HITS-CLIP, PMID 23824327 (19):
TASOR, CRISPLD2, FAM89A, TNS1, CAPRIN1, ARFGEF3, SLC41A2, SRD5A1, TPI1, MAGEF1, SH3TC2, RCAN1, TAS2R30, CAND1, SYAP1, AFF2, CCDC93, B3GALT5, TMCO1

Weak evidence from HITS-CLIP, PMID 24906430 (1):
ERBB2

Weak evidence from HITS-CLIP, PMID 27418678 (1):
- WFDC6 (WAP four-disulfide core domain 6)

Weak evidence from PAR-CLIP, PMID 20371350 (7):
CEBPB, GDNF, GRPEL2, LMAN2, PDE3A, PMAIP1, POLDIP2

Weak evidence from PAR-CLIP, PMID 21572407 (7):
- ADSS2 (adenylosuccinate synthase 2)
- ARSJ (arylsulfatase family member J)
- DUSP1 (dual specificity phosphatase 1)
- EPHA4 (EPH receptor A4)
- MB21D2 (Mab-21 domain containing 2)
- STAMBP (STAM binding protein)
- YAF2 (YY1 associated factor 2)

Weak evidence from PAR-CLIP, PMID 22012620 (5):
- VCAM1 (vascular cell adhesion molecule 1)
- MTRNR2L11 (MT-RNR2 like 11 (pseudogene))
- MTRNR2L7 (MT-RNR2 like 7 (pseudogene))
- MTRNR2L10 (MT-RNR2 like 10 (pseudogene))
- MTRNR2L3 (MT-RNR2 like 3 (pseudogene))

Weak evidence from PAR-CLIP, PMID 22100165 (9):
UBE2Q1 TRIM66 SLC45A4 RPN2 F2RL2 XRRA1 ST13 NBPF3 RAB3GAP1

Weak evidence from PAR-CLIP, PMID 22291592 (1):
CDH7

Weak evidence from PAR-CLIP, PMID 23446348 (2):
- ARHGAP21 (Rho GTPase activating protein 21)
- KIF14 (kinesin family member 14)

Weak evidence from PAR-CLIP, PMID 23592263 (2):
- AZIN1 (antizyme inhibitor 1)
- GOLT1B (golgi transport 1B)

Weak evidence from PAR-CLIP, PMID 24398324 (1):
CCNT2

Weak evidence from PAR-CLIP, PMID 26701625 (2):
ZNF747 SEC16A

Weak evidence from PAR-CLIP, PMID 27292025 (4):
- H2BC7 (H2B clustered histone 7)
- HLA-DRB1 (major histocompatibility complex, class II, DR beta 1)
- LNPK (lunapark, ER junction formation factor)
- NCAM2 (neural cell adhesion molecule 2)
